COPS2-THRB complex
Homo sapiens, CORUM

Functions: nucleus
Drugs: For two-hybrid experiments, only the C terminus of THRB was used.
Cell line: in vitro
Purification: two hybrid
Reference: PMID 10207062

Subunits (2):
- COPS2 (COP9 signalosome subunit 2): COP9 signalosome complex subunit 2
- THRB (thyroid hormone receptor beta): Thyroid hormone receptor beta
